MR1 (Homo sapiens): relations recorded in Comparative Toxicogenomics Database
Gene-to-gene relations here were derived automatically, often by joining two papers through a shared chemical. They need not mean that one gene acts on the other.

MR1 is affected by (-)-demecolcine [PMID 23649840]; 2,3,7,8-tetrachlorodibenzodioxine [PMID 20106945, 21632981]; 5-fluorouracil [PMID 16101138]; 7,12-dimethyltetraphene [PMID 21527772]; Arsenic [PMID 24525453]; Arsenic Trioxide [PMID 22521957]; CGP 52608 [PMID 28238834]; EC 3.4.15.1 (peptidyl-dipeptidase A) inhibitor [PMID 25811541]; N(alpha)-methyl-L-tryptophan [PMID 31054353]; Repaglinide [PMID 25811541]; Resveratrol [PMID 25888808]; Vincristine [PMID 23649840]; Vitamin E [PMID 19244175]; acyclovir [PMID 25811541]; aflatoxin B1 [PMID 20106945, 21527772, 21632981, 21641981, 22100608, 27153756]; all-trans-retinoic acid [PMID 33167477]; alpha phellandrene [PMID 25075043]; aristolochic acid A [PMID 33212167]; benzo[a]pyrene [PMID 20106945, 21632981, 22228805, 22316170, 26238291, 27195522 and 1 more]; benzo[a]pyrene diol epoxide I [PMID 26238291]; bis(2-chloroethyl) sulfide [PMID 15674844, 25102026]; bisphenol A [PMID 29275510, 31601247]; bupropion [PMID 25811541]; carbamazepine [PMID 25811541]; cisplatin [PMID 27392435, 27594783].
MR1 is affected by clozapine [PMID 25811541]; cyclophosphamide [PMID 21527772]; cyclosporin A [PMID 20106945]; diclofenac [PMID 25811541]; dicrotophos [PMID 28302478]; doxorubicin [PMID 29803840]; ethyl methanesulfonate [PMID 23649840]; etoposide [PMID 21527772, 25811541]; formaldehyde [PMID 23649840]; fulvestrant [PMID 31601247]; gefitinib [PMID 25811541]; hydrochlorothiazide [PMID 25811541]; ifosfamide [PMID 25811541]; iopromide [PMID 25811541]; lincomycin [PMID 25811541]; mefenamic acid [PMID 25811541]; methyl methanesulfonate [PMID 21527772, 23649840]; methylarsonous acid [PMID 23487506]; minocycline [PMID 25811541]; nickel atom [PMID 25583101]; norfloxacin [PMID 25811541]; ozone [PMID 35430440]; paracetamol [PMID 22230336]; piperacillin [PMID 25811541]; piroxicam [PMID 25811541].
MR1 is affected by propanal [PMID 26079696]; quercetin [PMID 21632981]; raloxifene hydrochloride [PMID 19429434]; rifampicin [PMID 25811541]; rofecoxib [PMID 25811541]; silicon dioxide [PMID 25895662]; sulfasalazine [PMID 25811541]; tamoxifen [PMID 19429434]; urethane [PMID 28818685]; valproic acid [PMID 29154799]; vancomycin [PMID 25811541]; zidovudine [PMID 25811541].
MR1 is in a complex with RORA.